S1a-S2a:*-C2b:C1a-C1a
KEGG reaction class RC03307 (atom-type changes at the reaction centre, the different atoms and the matched atoms)

[Substrate-product pairs]
- Methanethiol / 3-(Methylthio)acryloyl-CoA

[Reactions]
- 3-(Methylthio)acryloyl-CoA + 2 H2O <=> Acetaldehyde + Methanethiol + CoA + CO2 (R10936)

[Pathways]
- Sulfur metabolism (rn00920)
- Metabolic pathways (rn01100)

[Orthologs]
- (methylthio)acryloyl-CoA hydratase [EC:4.2.1.155] (K20036)
